Development of Photoremovable Linkers as a Novel Strategy to Improve the Pharmacokinetics of Drug Conjugates and Their Potential Application in Antibody–Drug Conjugates for Cancer Therapy
Development of Photoremovable Linkers as a Novel Strategy to Improve the Pharmacokinetics of Drug Conjugates and Their Potential Application in Antibody–Drug Conjugates for Cancer Therapy. Audrey Nathania Johan, et al. Pharmaceuticals (Basel). 2022 Jun;15(6):655. PMC9230074, S5

Photocleavage of Taxol-TNB-fluorescein (38) via self-immolation pathway.
